Subunit: GBE1
Organism: Homo sapiens

Complexes listed under this subunit:
1. GBE1 x3 [PDB, hu.MAP2; PDB:5clw, PDB:5clt, PDB:4bzy]